Curated chemical-gene interactions, Comparative Toxicogenomics Database
Organism: Cavia porcellus

Effects on cell and tissue processes:
- the compound results in increased catecholamine secretion, in Adrenal Medulla, Cells, Cultured (PMID 32001221)

Compound: Nicotine (MeSH D009538)
